Proposed model of GGGGCC repeat expansion pathogenesis
TFEB/Mitf links impaired nuclear import to autophagolysosomal dysfunction in C9-ALS. Kathleen M Cunningham, et al. eLife. 2020;9:e59419. PMC7758070, F8

G4C2 repeat expansion causes nucleocytoplasmic transport disruption through multiple proposed mechanisms including G4C2 RNA binding of RanGAP and stress granule recruitment of nucleocytoplasmic transport machinery. Transport disruption leads to a blockage in the translocation of autophagy-mediating transcription factors such as Mitf/TFEB to the nucleus in response to proteotoxic stress. Failure to induce autophagic flux leads to autophagy pathway disruption such as the accumulation of large, non-degradative lysosomes and MLBs. Loss of autophagic flux leads to accumulation of Ref(2)P/ p62 and ubiquitinated protein aggregates, leading to chronic protein stress signaling and eventually neuronal cell death.

Text mining of the figure suggests these Homo sapiens genes: TFEB, MITF, C9orf72
